Caption: Regulatory network of flavonoid biosynthesis after flooding stress in bud and flower bloom stages. (A) The synthesis pathway of flavonoids metabolites. The left half of the rectangle represents the change of metabolites in the BS, and the right half represents the change of metabolites in the FBS. Blue means no change of metabolites, red means increase, and white means not detected. (B) The fold change of key enzyme genes after flooding stress in two stages. CHS, chalcone synthase; CHI, chalcone isomerase; F3H, flavanone 3-hydroxylase; F3′H, flavonoid 3’-hydroxylase; FLS, flavonol synthase; DFR, flavanone 4-reductase; FNS, flavone synthase; ANS, anthocyanidin synthase; ANR, anthocyanidin reductase; GT, glycosyltransferase.
Paper: Widely Targeted Metabolomics Analysis Reveals the Effect of Flooding Stress on the Synthesis of Flavonoids in Chrysanthemum morifolium. Tao Wang, et al. Molecules. 2019 Oct;24(20):3695. PMC6832227, F4
Pathway figure: Regulatory network of flavonoid biosynthesis after flooding stress in bud and flower bloom stages
